L-lysine biosynthesis II (MetaCyc pathway; reactions matched in BKMS-react)

- N-acetyldiaminopimelate deacetylase (EC 3.5.1.47) [Bacillus subtilis subsp. subtilis str. 168 ykuR]: N-acetyl-LL-2,6-diaminoheptanedioate + H2O = acetate + LL-2,6-diaminoheptanedioate
   note: natural substrates
   ids: KEGG R02733; MetaCyc N-ACETYLDIAMINOPIMELATE-DEACETYLASE-RXN; BRENDA BR19248,BS116335
- diaminopimelate decarboxylase (EC 4.1.1.20) [Escherichia coli K-12 lysA; Arabidopsis thaliana LYSA1, LYSA2; Bacillus subtilis subsp. subtilis str. 168 lysA]: meso-2,6-Diaminoheptanedioate = L-lysine + CO2
   note: natural substrates
   ids: KEGG R00451; MetaCyc DIAMINOPIMDECARB-RXN; SABIO-RK 890; BRENDA BR281,BS390203,BS416933
- 4-hydroxy-tetrahydrodipicolinate synthase (EC 4.3.3.7) [Escherichia coli K-12 dapA; Arabidopsis thaliana DHDPS1, DHDPS2; Bacillus subtilis subsp. subtilis str. 168 dapA]: pyruvate + L-aspartate-4-semialdehyde = (2S,4S)-4-hydroxy-2,3,4,5-tetrahydrodipicolinate + H2O
   note: natural substrates
   ids: MetaCyc DIHYDRODIPICSYN-RXN; SABIO-RK 16203; BRENDA BR3399
- aspartate-semialdehyde dehydrogenase (EC 1.2.1.11) [Saccharomyces cerevisiae S288C HOM2; Escherichia coli K-12 asd; Bacillus subtilis subsp. subtilis str. 168 asd]: L-aspartate 4-semialdehyde + phosphate + NADP+ = L-4-aspartyl phosphate + NADPH + H+
   note: natural substrates
   ids: KEGG R02291; MetaCyc ASPARTATE-SEMIALDEHYDE-DEHYDROGENASE-RXN; SABIO-RK 2255; BRENDA BR36772
- 4-hydroxy-tetrahydrodipicolinate reductase (EC 1.17.1.8) [Escherichia coli K-12 dapB; Arabidopsis thaliana DAPB1, DAPB2; Bacillus subtilis subsp. subtilis str. 168 dapB]: (S)-2,3,4,5-tetrahydropyridine-2,6-dicarboxylate + NADP+ + H2O = (2S,4S)-4-hydroxy-2,3,4,5-tetrahydrodipicolinate + NADPH + H+
   note: NAD+ (see R04198); Studies of the enzyme from the bacterium |FRAME: TAX-562| have shown that the enzyme accepts |FRAME: CPD-14443| and not |FRAME: 2-3-DIHYDRODIPICOLINATE| as originally thought |CITS: [20503968]|.; natural substrates
   ids: KEGG R04199; MetaCyc RXN-14014; BRENDA BR36807
- 4-hydroxy-tetrahydrodipicolinate reductase (EC 1.17.1.8) [Escherichia coli K-12 dapB; Arabidopsis thaliana DAPB1, DAPB2; Bacillus subtilis subsp. subtilis str. 168 dapB]: (S)-2,3,4,5-tetrahydropyridine-2,6-dicarboxylate + NAD+ + H2O = (2S,4S)-4-hydroxy-2,3,4,5-tetrahydrodipicolinate + NADH + H+
   note: NADP+ (see R04199); Studies of the enzyme from the bacterium |FRAME: TAX-562| have shown that the enzyme accepts |FRAME: CPD-14443| and not |FRAME: 2-3-DIHYDRODIPICOLINATE| as originally thought |CITS: [20503968]|.; natural substrates
   ids: KEGG R04198; MetaCyc RXN-14014_WOP; BRENDA BR36807_WOP
-  (EC 2.3.1); tetrahydrodipicolinate N-acetyltransferase (EC 2.3.1.89) [Bacillus subtilis subsp. subtilis str. 168 dapH]: 2,3,4,5-Tetrahydrodipicolinate + Acetyl-CoA + H2O <=> N-Acetyl-L-2-amino-6-oxopimelate + CoA
   note: natural substrates
   ids: KEGG R04364; MetaCyc 2.3.1.89-RXN; BRENDA BR44091
- aspartate kinase (EC 2.7.2.4) [Saccharomyces cerevisiae S288C HOM3; Escherichia coli K-12 thrA, metL, lysC; Arabidopsis thaliana AK1, AK2, AK3, AKHSDH1, AKHSDH2; Bacillus subtilis subsp. subtilis str. 168 dapG, lysC, yclM]: ATP + L-aspartate = ADP + 4-phospho-L-aspartate
   note: natural substrates
   ids: KEGG R00480; MetaCyc ASPARTATEKIN-RXN; SABIO-RK 912; BRENDA BR47827
-  (EC 2.6.1); no enzyme assigned: N6-Acetyl-LL-2,6-diaminoheptanedioate + 2-Oxoglutarate <=> N-Acetyl-L-2-amino-6-oxopimelate + L-Glutamate
   note: natural substrates
   ids: KEGG R04467; MetaCyc RXN-4822
- amino-acid racemase (EC 5.1.1.10) [Escherichia coli K-12 ygeA; Bacillus subtilis subsp. subtilis str. 168 racX]; diaminopimelate epimerase (EC 5.1.1.7) [Escherichia coli K-12 dapF; Arabidopsis thaliana DAPF; Bacillus subtilis subsp. subtilis str. 168 dapF]: LL-2,6-diaminoheptanedioate = meso-diaminoheptanedioate
   note: natural substrates
   ids: KEGG R02735; MetaCyc DIAMINOPIMEPIM-RXN; SABIO-RK 2622; BRENDA BR175
Gene names in square brackets are Swiss-Prot proteins with that EC number.